MNXR157438: Ferric dicitrate reductase fmn

Reaction: FMNH2 (MNXM1107623) + 2 Fe(III)dicitrate (MNXM1107801) = 4 citrate (MNXM1107752) + FMN (MNXM1364147) + 2 Fe(2+) (MNXM1370983)
Not balanced or not checked.

The same reaction in each source database:
- BiGG FE3DCITR3 (Ferric dicitrate reductase fmn): 4 Citrate + 2 Fe2+ mitochondria + FMN C17H19N4O9P + 2 H+ = Reduced FMN + 2 Fe(III)dicitrate
